MIR33B (microRNA 33b)
Signalling relations curated in SPIKE. Organism: Homo sapiens.

- Downstream: MIR33B inhibits (-) ABCA1. Luciferase activity assay [Najafi-Shoushtari 2010, PMID 20466882]